A human signalling or metabolic network element (an asterisk marks a variant)

Definition:
NS5A -| (TRADD+TRAF2)

Steps:
Step 1: NS5A inhibits (TRADD+TRAF2).

Perturbants:
K22275 (NS5A)  NS5A; HCV non-structural protein 5A

Genes:
TRADD; TNFRSF1A associated via death domain (GeneID 8717)
TRAF2; TNF receptor associated factor 2 (GeneID 7186)

The network described above: HCV NS5A to TNF-NFKB signaling pathway
KEGG network element N00525, Homo sapiens
Type: Pathogen

Network maps:
TNF signaling (nt06516)
Hepatocellular carcinoma (nt06263)
Hepatitis C virus (HCV) (nt06163)

Pathways:
Hepatitis C (hsa05160)

Diseases:
Hepatocellular carcinoma (H00048)

References:
Park KJ et al. Nonstructural 5A protein of hepatitis C virus modulates tumor necrosis factor alpha-stimulated nuclear factor kappa B activation. J Biol Chem 277:13122-8 (2002) doi:10.1074/jbc.M111599200
Majumder M et al. Hepatitis C virus NS5A protein impairs TNF-mediated hepatic apoptosis, but not by an anti-FAS antibody, in transgenic mice. Virology 294:94-105 (2002) doi:10.1006/viro.2001.1309
